Reaction: Acyl-CoA + 1-(1-Alkenyl)-sn-glycero-3-phosphoethanolamine <-> Coenzyme A + O-1-Alk-1-enyl-2-acyl-sn-glycero-3-phosphoethanolamine (SABIO-RK)
Pathways: Ether lipid metabolism; Glycerophospholipid metabolism; Metabolic pathways
KEGG Reaction: R04413